Pathway figure: Converging roles of caspases in inflammasome activation, cell death and innate immunity
Paper: Converging roles of caspases in inflammasome activation, cell death and innate immunity. Si Ming Man, et al. Nat Rev Immunol. ;16(1):7-21. PMC4915362, F3
Possible Homo sapiens genes, matched automatically to the figure's text: FAS, MYD88, SYK, NOD2, CARD9, NLRP3, MALT1, BCL10, RIPK3, FADD, RIPK1, IL1B, TNF

Caption: Recognition of ligands by Toll-like receptors (TLRs) leads to signalling via the adaptor MyD88 and subsequent NF-κB activation. Caspase 8 and its adaptor Fas-associated death domain (FADD) contribute to this pathway, inducing transcription of genes encoding pro-inflammatory cytokines, some of which such as pro-IL-1β and pro-IL-18 require further proteolytic processing -. Caspase 8 or FADD is also recruited to the NLRC4, NLRP3 and AIM2 inflammasome complexes activated by classical inflammasome activators (Salmonella enterica serovar Typhimurium, LPS plus ATP or nigericin, Citrobacter rodentium, Escherichia coli, Francisella novicida, dsDNA, or Aspergillus fumigatus), in which caspase 8 either activates caspase 1, leading to caspase 1-dependent processing of pro-IL-1β and pro-IL-18, and/or modulates cell death , , , , . However, in the absence of caspase 1, caspase 8 may induce apoptosis in the inflammasome speck , . Caspase 8 also assembles a range of structurally diverse complexes to directly mediate processing of pro-IL-1β independently of caspase 1. Candida species, A. fumigatus and Mycobacterium leprae infection trigger dectin 1 and its adaptor SYK to engage a so-called “non-canonical caspase 8 inflammasome” complex that is composed of CARD9, BCL-10, MALT1, ASC and caspase 8. Caspase 8 directly processes pro-IL-1β in the absence of caspase 1 and does not require internationalization of the pathogen . In response to TLR3 or TLR4 activators, the adaptor TIR-domain-containing adaptor protein inducing IFNβ (TRIF) promotes assembly of a caspase 8 processing unit for direct cleavage of IL-1β in a manner that may require the kinases RIPK1 and RIPK3, and the adaptor FADD , -. For example, TLR4-TRIF signalling via LPS and a yet-unidentified signal released as a result of stress in the endoplasmic reticulum (ER) engage caspase 8-dependent processing of IL-1β with or without RIPK3 (Ref ). LPS-induced TLR4-TRIF signalling and release of second mitochondrial-derived activator of caspases (SMAC; also known as DIABLO) owing to exposure to proapoptotic signals delivered by doxorubicin, staurosporine or cycloheximide activate caspase 8-dependent processing of IL-1β , . Here, SMAC or SMAC mimetics suppress inhibitor of apoptosis proteins (IAPs) from blocking RIPK3. During Yersinia infection, RIPK1 and FADD are essential in mediating caspase 8 activation via TRIF- and RIPK3-dependent and -independent mechanisms, whereby activation of caspase 8 ultimately drives caspase 1-mediated processing of IL-1β , . Signalling via TLRs induces upregulation of FAS (also known as CD95 and TNFRSF6). Interaction between FAS and FASL licenses caspase 8-dependent IL-1β release via FADD, independently of RIPK3 or caspase 1 (Ref , ).
